BRD8 (bromodomain containing 8)
Homo sapiens, CollecTRI2

Regulator class: transcription cofactor
Content: signed links from curated resources and from text mining of abstracts (ExTRI2); counts in brackets are statements of an increase or a decrease

Activated targets (6):
- AR (androgen receptor): ExTRI2; PMID 17014737
- ESR1 (estrogen receptor 1): ExTRI2; PMID 17014737
- ESR2 (estrogen receptor 2): ExTRI2; PMID 17014737
- KAT5 (lysine acetyltransferase 5): ExTRI2 (2 up, 0 down); PMID 32860757
- MYC (MYC proto-oncogene, bHLH transcription factor): ExTRI2; PMID 37680145
- PGR (progesterone receptor): ExTRI2 (2 up, 0 down); PMID 17014737

Repressed targets (2):
- DEFB1 (defensin beta 1): ExTRI2; PMID 33476703
- TP53 (tumor protein p53): ExTRI2; PMID 36544023

Targets with no sign in the literature, given a positive sign by the database's default rules (2):
- CDKN1A (cyclin dependent kinase inhibitor 1A): ExTRI2; PMID 8798684
- CDH5 (cadherin 5): ExTRI2; PMID 37068390
